cholest-4-en-3-one:acceptor oxidoreductase (25-hydroxylating)
KEGG reaction R12677

Equation
Cholest-4-en-3-one + Acceptor + H2O <=> 25-Hydroxycholest-4-en-3-one + Reduced acceptor

Compounds
* H2O (C00001, H2O)
* Acceptor (C00028)
* Reduced acceptor (C00030)
* Cholest-4-en-3-one (C00599, C27H44O)
* 25-Hydroxycholest-4-en-3-one (C22325)

Enzymes
* steroid C-25 hydroxylase (EC 1.17.99.10)
